A lipid-related gene of Macaca mulatta (LIPID MAPS Proteome Database).

Similarity: Contains 1 PH domain.
GO function: ceramide binding (IEA); glycolipid binding (IEA); glycolipid transporter activity (IEA); phosphatidylinositol-4-phosphate binding (IEA)
GO process: ER to Golgi ceramide transport (IEA)
GO component: trans-Golgi network (IEA)
Domains: Glycolipid transfer protein domain; Pleckstrin homology domain; Pleckstrin homology-like domain

This is PLEKHA8, pleckstrin homology domain containing, family A (phosphoinositide binding specific) member 8 (Macaca mulatta).